Caption: Suggested model scheme of the c-Src signaling pathway being induced and hijacked by IBDV to facilitate its infectious entry. Subsequent to binding to cell receptors, IBDV takes advantage of clathrin-independent endocytosis to be internalized () and is subsequently unlocked from endosomes through a viral structural peptide pep46-mediated endosomal membrane penetration mechanism (). Our data suggest that IBDV activates and hijacks the integrin-dependent c-Src–PI3K/Akt–RhoA–actin signaling axis, which plays an essential role in promoting these early processes of IBDV entry. First, actin rearrangement can mediate membrane ruffling and blebbing and create protrusions that encompass viral particles for endocytosis. Second, it is also likely that the actin rearrangement driven by IBDV-induced c-Src signaling may have an impact on IBDV endosomal penetration to promote the release of IBDV particles from endosomes to the cytosol (). Third, IBDV-induced c-Src–PI3K/Akt–RhoA–actin signaling may play a role in other steps of the IBDV life cycle, e.g., promoting postendocytic trafficking of the virus-containing endosomal vesicles and influencing the spread of the viruses via the regulation of intercellular connections ().
Paper: Infectious Bursal Disease Virus Activates c-Src To Promote α4β1 Integrin-Dependent Viral Entry by Modulating the Downstream Akt-RhoA GTPase-Actin Rearrangement Cascade. Chengjin Ye, et al. J Virol. 2017 Feb 1;91(3):e01891-16. PMC5244324, F5
Pathway figure: Suggested model scheme of the c-Src signaling pathway being induced and hijacked by IBDV to facilitate its infectious entry
